Pathway figure: Exosomes improve the body’s metabolic state by regulating signaling pathways
Paper: Exosomes for Polycystic Ovary Syndrome Treatment: Mechanisms and Therapeutic Potential. Pengyu Liu, et al. Int J Nanomedicine. 2026;21(NA). PMC12998571, F3
Text mining of the figure suggests these Homo sapiens genes: IL6, TNF, BTG2, IRS1

Caption: Exosomes improve the body’s metabolic state by regulating signaling pathways. In patients with PCOS, insulin resistance promotes compensatory insulin secretion from the pancreas (black arrows indicate physiological or pathological directional relationships), leading to hyperinsulinemia. Elevated insulin (Orange arrows) stimulates ovarian theca cells, increasing androgen production and resulting in hyperandrogenism. Circulating excess androgens impair adipose tissue function, causing abnormal fat distribution—manifested as abdominal obesity and fatty liver—and inducing release of proinflammatory cytokines (IL-6, TNF-α, etc.), which further aggravate chronic inflammation. These inflammatory signals damage insulin signaling (red arrows highlight pathological aggravation), thereby worsening insulin resistance and forming a vicious cycle. The figure illustrates that exosomes alleviate insulin resistance by suppressing the expression of B-cell translocation gene 2 (Btg2) and activating the IRS1/AKT signaling pathway
